propanoyl-CoA degradation II (MetaCyc pathway; reactions matched in BKMS-react)

- 3-hydroxypropionate dehydrogenase (NADP+) (EC 1.1.1.298) [Escherichia coli K-12 rutE, ydfG]; 3-hydroxyisobutyrate dehydrogenase (EC 1.1.1.31) [Homo sapiens HIBADH; Mus musculus Hibadh; Arabidopsis thaliana At4g29120, At1g71170, At1g71180, At4g20930]; 3-hydroxypropionate dehydrogenase (EC 1.1.1.59); 2-hydroxy-3-oxopropionate reductase (EC 1.1.1.60) [Escherichia coli K-12 garR, glxR]: 3-hydroxypropanoate + NAD+ = 3-oxopropanoate + NADH + H+
   note: natural substrates
   ids: KEGG R01608; MetaCyc 3-HYDROXYPROPIONATE-DEHYDROGENASE-RXN; SABIO-RK 1753; BRENDA BR29322
-  (EC 4.2.1); 3-hydroxypropionyl-CoA dehydratase (EC 4.2.1.116); enoyl-CoA hydratase (EC 4.2.1.17) [Homo sapiens HADHA, ECHS1, EHHADH; Mus musculus Hadha, Echs1, Ehhadh; Escherichia coli K-12 fadB, fadJ, paaF; Arabidopsis thaliana AIM1, ECHIA, At4g16800, MFP2; Bacillus subtilis subsp. subtilis str. 168 fadB]: 3-hydroxypropanoyl-CoA = acryloyl-CoA + H2O
   note: natural substrates
   ids: KEGG R03045; MetaCyc RXN-6383; SABIO-RK 2892; BRENDA BR49125
- 3-hydroxyisobutyryl-CoA hydrolase (EC 3.1.2.4) [Homo sapiens HIBCH; Mus musculus Hibch; Saccharomyces cerevisiae S288C EHD3; Arabidopsis thaliana CHY1, At2g30650, At2g30660]: 3-hydroxypropionyl-CoA + H2O = CoA + 3-hydroxypropionate
   note: natural substrates
   ids: KEGG R03158; MetaCyc RXN-6384; SABIO-RK 2990; BRENDA BS446056
- acyl-CoA oxidase (EC 1.3.3.6) [Homo sapiens ACOX1, ACOX2, ACOX3; Mus musculus Acox1, Acox2, Acox3; Saccharomyces cerevisiae S288C POX1; Arabidopsis thaliana ACX1.2, ACX3.2, ACX1, ACX2, ACX3, ACX4, At3g06690]: Propanoyl-CoA + Oxygen <=> Propenoyl-CoA + Hydrogen peroxide
   note: natural substrates
   ids: MetaCyc RXN-15977
- malonate-semialdehyde dehydrogenase (acetylating) (EC 1.2.1.18); methylmalonate-semialdehyde dehydrogenase (CoA-acylating) (EC 1.2.1.27) [Homo sapiens ALDH6A1; Mus musculus Aldh6a1; Arabidopsis thaliana ALDH6B2; Bacillus subtilis subsp. subtilis str. 168 iolA]: 3-oxopropanoate + CoA + NAD+ = acetyl-CoA + CO2 + NADH + H+
   note: NADP+ (ec 1.2.1.18, see R00706); natural substrates
   ids: KEGG R00705; MetaCyc RXN-2902,RXN-9958_WOP; SABIO-RK 1081; BRENDA BR29389_WOP
Gene names in square brackets are Swiss-Prot proteins with that EC number.